The Channel-forming Histatin Antimicrobial Peptide (Histatin) Family (TC 1.C.79)

Transporter Classification Database family. Class 1: Channels/Pores; subclass 1.C: Pore-Forming Toxins (Proteins and Peptides). 6 transport systems.

1.C.79.1.1  Histatin 3 precursor of 51 aas and 1 N-terminal TMS. Histatins are salivary proteins that are major precursors of the protective proteinaceous structure on tooth surfaces (enamel pellicle). In addition, histatins exhibit antibacterial and antifungal activities. His3-(20-43)-peptide (histatin-5) is especially effective against C. albicans and C. neoformans, and inhibits Lys-gingipain and Arg-gingipain (rgpB) from P. gingivalis (Gusman et al. 2001; Tsai et al. 1996). The His3-(20-43)-peptide is a potent inhibitor of metalloproteinases MMP2 and MMP9. It may kill cells by volume dysregulation and ion imbalance triggered by osmotic stress (Puri and Edgerton 2014). Histatins also promote wound healing (Torres et al. 2018).
Example: Histatin 3 of Homo sapiens (P15516) [Animals]
Substrates: ATP
Protein: HTN3 (P15516) - Histatin-3 - Homo sapiens (Human) - 1 TMS - Secreted
OMIM: 142702
PMIDs: 2719677, 3426601, 2344289, 8336540, 15489334, 7951254, 3286634, 2372245, 15272024, 8945538, 11226423, 11179305, 12761219, 14966203, 17503797

1.C.79.1.2  Statherin (isoform a) precursor; inhibits precipitation of CaPO4H salts (secreted by parotid and submandibular glands)Animals Statherin of Homo sapiens (P02808)
Substrates: ATP
Protein: STATH (P02808) - Statherin - Homo sapiens (Human) - 1 TMS - Secreted
OMIM: 184470
PMIDs: 3502720, 3426601, 2373369, 14702039, 15489334, 838735, 3476566, 17313100
Pfam: PF03875

1.C.79.1.3  histatin-1, Htn1 of 57 aas and 1 N-terminal TMS. functions as a tooth enamel constituent and as an antibacterial agent (Crosara et al. 2018).
Example: Histatin-1 of Homo sapiens
Protein: HTN1 (P15515) - Histatin-1 - Homo sapiens (Human) - 1 TMS - Secreted

1.C.79.1.4  Histatherin, HstN, isoform X2of 99 aas and 1 TMS/
Example: HstN of Bos taurus
Protein: XP_024848735 - XP_024848735.1 histatherin isoform X2 - Bos taurus - 1 TMS

1.C.79.2.1  Uncharacterized protein of 60 aas and 1 or 2 TMSs.
Example: UP of Rhinopithecus roxellan
Protein: XP_010369737.1 - PREDICTED: uncharacterized protein LOC104668684 isoform X1 - Rhinopithecus roxellana - 2 TMS

1.C.79.3.1  Uncharacterized protein of 55 aas and 1 TMS.
Example: UP of Paraburkholderia caballeronis
Protein: WP_090545475.1 - hypothetical protein - Paraburkholderia caballeronis